Ortholog: CLIP domain-containing serine protease HP8
KEGG ortholog K29079
Symbol: BAEE
EC: 3.4.21.-
